Organism: Homo sapiens

Receptors in cell-cell communication lists:
TGFB1 (Transforming growth factor beta-1 proprotein): listed by OmniPath ligrecextra; inhibition; PMID 16189514, 8093006
TGFB2 (Transforming growth factor beta-2 proprotein): listed by OmniPath ligrecextra; inhibition; PMID 8093006
TGFB3 (Transforming growth factor beta-3 proprotein): listed by OmniPath ligrecextra; inhibition; PMID 8093006

Ligand: FMOD
Protein name: Fibromodulin